MNXR123176: RXN0-4121.c

Reaction: GMP + N(alpha)-acetyl-L-lysine methyl ester = N(epsilon)-(5'-guanylyl)-N(alpha)-acetyl-L-lysine methyl ester + H2O
Mass and charge balanced.
Compounds:
- GMP (MNXM1101285; chebi:58115), C10H12N5O8P, charge -2, SMILES NC1=NC2=C(N=CN2[C@@H]2O[C@H](COP(=O)([O-])[O-])[C@@H](O)[C@H]2O)C(=O)N1
- N(alpha)-acetyl-L-lysine methyl ester (MNXM19748; chebi:64854), C9H19N2O3, charge 1, SMILES COC(=O)[C@H](CCCC[NH3+])NC(C)=O
- N(epsilon)-(5'-guanylyl)-N(alpha)-acetyl-L-lysine methyl ester (MNXM18256; chebi:64853), C19H29N7O10P, charge -1, SMILES COC(=O)[C@H](CCCCNP(=O)([O-])OC[C@H]1O[C@@H](N2C=NC3=C2N=C(N)NC3=O)[C@H](O)[C@@H]1O)NC(C)=O
- H2O (WATER; mnx:WATER), H2O, charge 0, SMILES [H]O[H]
EC numbers: 3.9.1; 3.9.1.-

The same reaction in each source database:
- MetaCyc RXN0-4121: GMP-N-epsilon-(N-alpha-acetyl lysine methyl ester) 5'-phosphoramidate + H2O => GMP + N-alpha-acetyl lysine methyl ester
- Rhea 33395: N(epsilon)-(5'-guanylyl)-N(alpha)-acetyl-L-lysine methyl ester + H2O = N(alpha)-acetyl-L-lysine methyl ester + GMP
- ModelSEED rxn26070 (RXN0-4121.c): H2O + GMP-N-epsilon-(N-alpha-acetyl lysine methyl ester) 5'-phosphoramidate = GMP + N-alpha-acetyl lysine methyl ester
- ModelSEED rxn37811 (RXN0-4121.x): H2O + GMP-N-epsilon-(N-alpha-acetyl lysine methyl ester) 5'-phosphoramidate = GMP + N-alpha-acetyl lysine methyl ester
